Relations of Homo sapiens SLC30A2 in Comparative Toxicogenomics Database, through Pathway Commons
This database curates links between chemicals and genes. Its gene-to-gene pairs are inferred by rule, often only because both genes are linked to the same chemical, so the cited papers may not show a direct effect.

SLC30A2 catalyses a step that precedes the step catalysed by IL1A [PMID 2458983, 17065149, 17126599, 19494234, 19496757].
SLC30A2 changes the state of A1BG [PMID 17065149, 17126599, 17349999, 19494234, 19496757, 23896426]; A2M [PMID 17065149, 17126599, 17349999, 19494234, 19496757, 23896426]; ADRB2 [PMID 11752207, 16567806, 17065149, 17126599, 17349999, 19494234 and 1 more]; AGT [PMID 17065149, 17126599, 17349999, 19494234, 19496757, 23896426]; AHSG [PMID 17065149, 17126599, 17349999, 19494234, 19496757, 23896426]; ALB [PMID 17034863, 17065149, 17126599, 17349999, 19494234, 19496757 and 1 more]; ALDOA [PMID 14534351, 17065149, 17126599, 17349999, 19494234, 19496757]; ALG2 [PMID 17065149, 17126599, 17349999, 18997320, 19494234, 19496757]; AMBP [PMID 17065149, 17126599, 17349999, 19494234, 19496757, 23896426]; APCS [PMID 17065149, 17126599, 17349999, 19494234, 19496757, 23896426]; APLP1 [PMID 17065149, 17126599, 17349999, 19494234, 19496757, 24855651]; APLP2 [PMID 17065149, 17126599, 17349999, 19494234, 19496757, 24855651]; APOA1 [PMID 17065149, 17126599, 17349999, 19494234, 19496757, 23896426]; APOA2 [PMID 17065149, 17126599, 17349999, 19494234, 19496757, 23896426]; APOA4 [PMID 17065149, 17126599, 17349999, 19494234, 19496757, 23896426]; APOB [PMID 17065149, 17126599, 17349999, 19494234, 19496757, 23896426]; APOE [PMID 17065149, 17126599, 17349999, 19494234, 19496757, 23896426]; APOL1 [PMID 17065149, 17126599, 17349999, 19494234, 19496757, 23896426]; APP [PMID 15699049, 16266835, 16325427, 16404590, 16648635, 16674922 and 8 more]; ARNT [PMID 11739637, 17065149, 17126599, 17349999, 19494234, 19496757]; ASPA [PMID 17027983, 17065149, 17126599, 17194761, 17349999, 19494234 and 1 more]; ATXN3 [PMID 17065149, 17126599, 17300980, 17349999, 19494234, 19496757]; BDKRB1 [PMID 11880373, 17065149, 17126599, 17349999, 19494234, 19496757]; BID [PMID 16606632, 17065149, 17126599, 17349999, 19494234, 19496757]; C1QB [PMID 17065149, 17126599, 17349999, 19494234, 19496757, 23896426].
SLC30A2 changes the state of C1QC [PMID 17065149, 17126599, 17349999, 19494234, 19496757, 23896426]; C1R [PMID 17065149, 17126599, 17349999, 19494234, 19496757, 23896426]; C1S [PMID 17065149, 17126599, 17349999, 19494234, 19496757, 23896426]; C3 [PMID 17065149, 17126599, 17349999, 19494234, 19496757, 23896426]; C4B [PMID 17065149, 17126599, 17349999, 19494234, 19496757, 23896426]; C4BPA [PMID 17065149, 17126599, 17349999, 19494234, 19496757, 23896426]; C4BPB [PMID 17065149, 17126599, 17349999, 19494234, 19496757, 23896426]; C5 [PMID 17065149, 17126599, 17349999, 19494234, 19496757, 23896426]; C6 [PMID 17065149, 17126599, 17349999, 19494234, 19496757, 23896426]; C8A [PMID 17065149, 17126599, 17349999, 19494234, 19496757, 23896426]; C8B [PMID 17065149, 17126599, 17349999, 19494234, 19496757, 23896426]; C8G [PMID 17065149, 17126599, 17349999, 19494234, 19496757, 23896426]; CASP3 [PMID 16472982, 16799065, 17065149, 17126599, 17349999, 19494234 and 3 more]; CASP9 [PMID 17065149, 17126599, 17349999, 19494234, 19496757, 29115570]; CCS [PMID 15736924, 17065149, 17126599, 17349999, 19494234, 19496757]; CDH1 [PMID 16844947, 17065149, 17126599, 17349999, 19494234, 19496757]; CFB [PMID 17065149, 17126599, 17349999, 19494234, 19496757, 23896426]; CFH [PMID 17065149, 17126599, 17349999, 19494234, 19496757, 23896426]; CFI [PMID 17065149, 17126599, 17349999, 19494234, 19496757, 23896426]; CLU [PMID 17065149, 17126599, 17349999, 19494234, 19496757, 23896426]; CP [PMID 17065149, 17126599, 17349999, 19494234, 19496757, 23896426]; CPN1 [PMID 17065149, 17126599, 17349999, 19494234, 19496757, 23896426]; CPN2 [PMID 17065149, 17126599, 17349999, 19494234, 19496757, 23896426]; CSNK2A1 [PMID 17065149, 17126599, 17349999, 19494234, 19496757, 22317921]; CTNNB1 [PMID 16844947, 17065149, 17126599, 17349999, 19494234, 19496757].
SLC30A2 changes the state of CXCL8 [PMID 16606632, 17065149, 17126599, 17349999, 19494234, 19496757 and 1 more]; DCD [PMID 17065149, 17126599, 17349999, 19494234, 19496757, 23896426]; DSP [PMID 17065149, 17126599, 17349999, 19494234, 19496757, 23896426]; EEF1A1 [PMID 14534351, 17065149, 17126599, 17349999, 19494234, 19496757]; ENO1 [PMID 14534351, 17065149, 17126599, 17349999, 19494234, 19496757]; ESR1 [PMID 14640689, 17065149, 17126599, 17349999, 19494234, 19496757]; F12 [PMID 17065149, 17126599, 17349999, 19494234, 19496757, 23896426]; F13B [PMID 17065149, 17126599, 17349999, 19494234, 19496757, 23896426]; F2 [PMID 17065149, 17126599, 17349999, 19494234, 19496757, 23896426]; FCN3 [PMID 17065149, 17126599, 17349999, 19494234, 19496757, 23896426]; FGA [PMID 17065149, 17126599, 17349999, 19494234, 19496757, 23896426]; FN1 [PMID 17065149, 17126599, 17349999, 19494234, 19496757, 23896426]; GAPDH [PMID 14534351, 17065149, 17126599, 17349999, 19494234, 19496757]; GCLC [PMID 17065149, 17126599, 17349999, 19494234, 19496757]; GH1 [PMID 12915731, 17065149, 17126599, 17349999, 19494234, 19496757]; GLRA1 [PMID 16842826, 17065149, 17126599, 17349999, 19494234, 19496757]; GSN [PMID 17065149, 17126599, 17349999, 19494234, 19496757, 23896426]; HBA1 [PMID 17065149, 17126599, 17349999, 19494234, 19496757, 23896426]; HBA2 [PMID 17065149, 17126599, 17349999, 19494234, 19496757, 23896426]; HBB [PMID 17065149, 17126599, 17349999, 19494234, 19496757, 23896426]; HBEGF [PMID 12972402, 17065149, 17126599, 17349999, 19494234, 19496757]; HDAC1 [PMID 16439135, 17065149, 17126599, 17349999, 19494234, 19496757]; HDAC4 [PMID 16439135, 17065149, 17126599, 17349999, 19494234, 19496757]; HDAC8 [PMID 16681389, 17065149, 17126599, 17349999, 19494234, 19496757]; HIF1A [PMID 11739637, 17065149, 17126599, 17349999, 19494234, 19496757].
SLC30A2 changes the state of HMOX1 [PMID 17065149, 17126599, 17244614, 17349999, 19494234, 19496757]; HP [PMID 17065149, 17126599, 17349999, 19494234, 19496757, 23896426]; HPR [PMID 17065149, 17126599, 17349999, 19494234, 19496757, 23896426]; HPX [PMID 17065149, 17126599, 17349999, 19494234, 19496757, 23896426]; HRG [PMID 17065149, 17126599, 17349999, 19494234, 19496757, 23896426]; HRNR [PMID 17065149, 17126599, 17349999, 19494234, 19496757, 23896426]; HSF1 [PMID 16460681, 17065149, 17126599, 17244614, 17349999, 19494234 and 1 more]; HSPA1A [PMID 16460681, 17065149, 17126599, 17244614, 17349999, 19494234 and 1 more]; ICAM1 [PMID 16606632, 17065149, 17126599, 17349999, 19494234, 19496757]; IFNG [PMID 17065149, 17126599, 17150331, 17349999, 19494234, 19496757]; IGF1 [PMID 9648927, 17065149, 17126599, 17349999, 19494234, 19496757]; IGF1R [PMID 9648927, 17065149, 17126599, 17349999, 19494234, 19496757]; IGF2 [PMID 9648927, 17065149, 17126599, 17349999, 19494234, 19496757]; IGFALS [PMID 17065149, 17126599, 17349999, 19494234, 19496757, 23896426]; IGH [PMID 17065149, 17126599, 17349999, 19494234, 19496757, 23896426]; IGHA1 [PMID 17065149, 17126599, 17349999, 19494234, 19496757, 23896426]; IGHG1 [PMID 17065149, 17126599, 17349999, 19494234, 19496757, 23896426]; IGHG4 [PMID 17065149, 17126599, 17349999, 19494234, 19496757, 23896426]; IGHM [PMID 17065149, 17126599, 17349999, 19494234, 19496757, 23896426]; IGK [PMID 17065149, 17126599, 17349999, 19494234, 19496757, 23896426]; IGKV1-17 [PMID 17065149, 17126599, 17349999, 19494234, 19496757, 23896426]; IGKV3-20 [PMID 17065149, 17126599, 17349999, 19494234, 19496757, 23896426]; IGKV3D-15 [PMID 17065149, 17126599, 17349999, 19494234, 19496757, 23896426]; IGL [PMID 17065149, 17126599, 17349999, 19494234, 19496757, 23896426]; IGLV3-21 [PMID 17065149, 17126599, 17349999, 19494234, 19496757, 23896426].
SLC30A2 changes the state of IKBKB [PMID 17029595, 17065149, 17126599, 17349999, 19494234, 19496757]; IL10 [PMID 17065149, 17126599, 17150331, 17349999, 19494234, 19496757]; IL1B [PMID 2107032, 8980878, 9368606, 17065149, 17126599, 17349999 and 2 more]; IL3 [PMID 1530641, 17065149, 17126599, 17349999, 19494234, 19496757]; IL6 [PMID 16606632, 17065149, 17126599, 17349999, 19494234, 19496757]; IL6ST [PMID 16606632, 17065149, 17126599, 17349999, 19494234, 19496757]; INS [PMID 16362452, 16969698, 17065149, 17126599, 17349999, 19494234 and 1 more]; ITIH1 [PMID 17065149, 17126599, 17349999, 19494234, 19496757, 23896426]; ITIH2 [PMID 17065149, 17126599, 17349999, 19494234, 19496757, 23896426]; ITIH3 [PMID 17065149, 17126599, 17349999, 19494234, 19496757, 23896426]; ITIH4 [PMID 17065149, 17126599, 17349999, 19494234, 19496757, 23896426]; JCHAIN [PMID 17065149, 17126599, 17349999, 19494234, 19496757, 23896426]; JUP [PMID 17065149, 17126599, 17349999, 19494234, 19496757, 23896426]; KLK3 [PMID 17065149, 17126599, 17253189, 17349999, 19494234, 19496757]; KLKB1 [PMID 17065149, 17126599, 17349999, 19494234, 19496757, 23896426]; KNG1 [PMID 17065149, 17126599, 17349999, 19494234, 19496757, 23896426]; KRT1 [PMID 17065149, 17126599, 17349999, 19494234, 19496757, 23896426]; KRT10 [PMID 17065149, 17126599, 17349999, 19494234, 19496757, 23896426]; KRT14 [PMID 17065149, 17126599, 17349999, 19494234, 19496757, 23896426]; KRT16 [PMID 17065149, 17126599, 17349999, 19494234, 19496757, 23896426]; KRT2 [PMID 17065149, 17126599, 17349999, 19494234, 19496757, 23896426]; KRT5 [PMID 17065149, 17126599, 17349999, 19494234, 19496757, 23896426]; KRT6A [PMID 17065149, 17126599, 17349999, 19494234, 19496757, 23896426]; KRT9 [PMID 17065149, 17126599, 17349999, 19494234, 19496757, 23896426]; LATS1 [PMID 17065149, 17126599, 17349999, 19494234, 19496757, 35027733].
SLC30A2 changes the state of LATS2 [PMID 17065149, 17126599, 17349999, 19494234, 19496757, 35027733]; LBP [PMID 17065149, 17126599, 17349999, 19494234, 19496757, 23896426]; MDM2 [PMID 16965791, 17065149, 17126599, 17349999, 19494234, 19496757]; MDM4 [PMID 16965791, 17065149, 17126599, 17349999, 19494234, 19496757]; MGMT [PMID 12549918, 12974631, 17065149, 17126599, 17349999, 19494234 and 1 more]; MID1 [PMID 16529770, 17065149, 17126599, 17349999, 19494234, 19496757]; MMP3 [PMID 12972402, 17065149, 17126599, 17349999, 19494234, 19496757]; MMP9 [PMID 16606632, 17065149, 17126599, 17137715, 17349999, 19494234 and 1 more]; MT1A [PMID 10548558, 17065149, 17126599, 17349999, 19494234, 19496757 and 2 more]; MT2A [PMID 1459136, 11087412, 15698955, 16460681, 17065149, 17126599 and 5 more]; MT3 [PMID 11087412, 11994011, 12081484, 12220637, 12405537, 12911326 and 12 more]; MTF1 [PMID 1459136, 16460681, 17065149, 17126599, 17349999, 19494234 and 2 more]; NFKBIA [PMID 17029595, 17065149, 17126599, 17349999, 19494234, 19496757]; NME1 [PMID 14534351, 17065149, 17126599, 17349999, 19494234, 19496757]; ORM2 [PMID 17065149, 17126599, 17349999, 19494234, 19496757, 23896426]; P4HB [PMID 14534351, 17065149, 17126599, 17349999, 19494234, 19496757]; PARP1 [PMID 15966574, 16472982, 16799065, 17065149, 17126599, 17349999 and 9 more]; PDIA3 [PMID 14534351, 17065149, 17126599, 17349999, 19494234, 19496757]; PGLYRP2 [PMID 14506276, 17065149, 17126599, 17349999, 19494234, 19496757 and 1 more]; PLG [PMID 17065149, 17126599, 17349999, 19494234, 19496757, 23896426]; PON1 [PMID 17065149, 17126599, 17349999, 19494234, 19496757, 23896426]; PRDX1 [PMID 14534351, 17065149, 17126599, 17349999, 19494234, 19496757]; PRLR [PMID 12915731, 17065149, 17126599, 17349999, 19494234, 19496757]; PSPH [PMID 14534351, 17065149, 17126599, 17349999, 19494234, 19496757]; PTK2 [PMID 12107073, 15966574, 17065149, 17126599, 17349999, 19494234 and 5 more].
SLC30A2 changes the state of PZP [PMID 17065149, 17126599, 17349999, 19494234, 19496757, 23896426]; S100A2 [PMID 17050004, 17065149, 17126599, 17239974, 17349999, 19494234 and 1 more]; S100A7 [PMID 17065149, 17126599, 17349999, 19494234, 19496757, 23896426]; S100A8 [PMID 17050004, 17065149, 17126599, 17349999, 19494234, 19496757]; S100A9 [PMID 17050004, 17065149, 17126599, 17349999, 19494234, 19496757]; SELENOP [PMID 17065149, 17126599, 17349999, 19494234, 19496757, 23896426]; SEMG1 [PMID 16582407, 17065149, 17126599, 17349999, 19494234, 19496757]; SEMG2 [PMID 17065149, 17126599, 17253189, 17349999, 19494234, 19496757]; SERPINA1 [PMID 17065149, 17126599, 17349999, 19494234, 19496757, 23896426]; SERPINA3 [PMID 17065149, 17126599, 17349999, 19494234, 19496757, 23896426]; SERPINA4 [PMID 17065149, 17126599, 17349999, 19494234, 19496757, 23896426]; SERPINA5 [PMID 17065149, 17126599, 17253189, 17349999, 19494234, 19496757]; SERPINA6 [PMID 17065149, 17126599, 17349999, 19494234, 19496757, 23896426]; SERPIND1 [PMID 17065149, 17126599, 17349999, 19494234, 19496757, 23896426]; SHBG [PMID 17065149, 17126599, 17349999, 19494234, 19496757, 23896426]; SIVA1 [PMID 16683188, 17065149, 17126599, 17349999, 19494234, 19496757]; SLC15A1 [PMID 17065149, 17126599, 17349999, 19494234, 19496757, 21712612]; SLC39A7 [PMID 17065149, 17126599, 17349999, 19494234, 19496757, 22317921]; SLC5A1 [PMID 17065149, 17126599, 17349999, 19494234, 19496757, 20073493]; SOD1 [PMID 16583143, 17065149, 17126599, 17349999, 17888947, 19325915 and 3 more]; SP1 [PMID 17065149, 17126599, 17349999, 19494234, 19496757, 20073493]; TF [PMID 17034863, 17065149, 17126599, 17349999, 19494234, 19496757 and 1 more]; TNF [PMID 2107032, 8980878, 17065149, 17126599, 17349999, 19494234 and 2 more]; TNFAIP3 [PMID 17065149, 17126599, 17349999, 19494234, 19496757, 21035309]; TP53 [PMID 16768444, 16909841, 17065149, 17126599, 17327663, 17349999 and 2 more].
SLC30A2 changes the state of TP73 [PMID 17065149, 17126599, 17170001, 17349999, 19494234, 19496757]; TPI1 [PMID 14534351, 17065149, 17126599, 17349999, 19494234, 19496757]; TRAF1 [PMID 17065149, 17126599, 17349999, 19494234, 19496757, 21035309]; TTR [PMID 17065149, 17126599, 17349999, 17630783, 19494234, 19496757 and 1 more]; TUFM [PMID 14534351, 17065149, 17126599, 17349999, 19494234, 19496757]; VEGFA [PMID 16606632, 17065149, 17126599, 17349999, 19494234, 19496757]; VTN [PMID 17065149, 17126599, 17349999, 19494234, 19496757, 23896426]; XPA [PMID 10783332, 15265038, 17065149, 17126599, 17349999, 17512921 and 3 more].
SLC30A2 controls production of Zinc deficiency [PMID 17349999].
SLC30A2 has its expression controlled by NF2 [PMID 35027733]; NOG [PMID 27188386].
SLC30A2 has its state changed by GCLC [PMID 18556457, 35027733]; SLC39A8 [PMID 18556457, 35027733]; SP1 [PMID 18556457, 35027733].
SLC30A2 is affected by 17beta-estradiol [PMID 20660070]; N(alpha)-methyl-L-tryptophan [PMID 31054353]; N-methyl-4-phenylpyridinium [PMID 32870474]; Silver [PMID 28959546]; Zinc deficiency [PMID 17074742, 20133611, 20479680]; benzo[a]pyrene [PMID 27901495]; beta-naphthoflavone [PMID 32858204]; cadmium atom [PMID 21120746, 29741670, 31738976, 35212737, 37325564]; cadmium dichloride [PMID 23038010, 35027733]; colforsin daropate hydrochloride [PMID 16503475]; cyclosporin A [PMID 24907557]; dorsomorphin [PMID 27188386]; doxorubicin [PMID 29803840]; entinostat [PMID 32870474]; fonofos [PMID 22847954]; hydralazine [PMID 17183730]; leflunomide [PMID 28988120]; methylmercury chloride [PMID 32870474]; p-chloromercuribenzoic acid [PMID 26272509, 27188386]; paracetamol [PMID 26690555]; paraquat [PMID 32870474]; parathion [PMID 22847954]; progesterone [PMID 20660070]; sunitinib [PMID 31533062]; terbufos [PMID 22847954].
SLC30A2 is affected by triclosan [PMID 30510588]; valproic acid [PMID 17183730, 29154799]; zinc dichloride [PMID 20392624, 35027733]; ziram [PMID 32870474].
SLC30A2 is in a complex with MTF1.